racecadotril
organism not stated, Comparative Toxicogenomics Database, MeSH C049331

Racecadotril results in decreased activity of protein:
- MME (PMID 16085334)
